Gentisyl alcohol (cpd07678) in ModelSEED biochemistry

formula C7H8O3, charge 0, mass 140.0; SMILES OCc1cc(O)ccc1O; InChIKey PUZSUVGRVHEUQO-UHFFFAOYSA-N

Synonyms: 2,5-Dihydroxybenzyl alcohol; 2,5-dihydroxybenzyl alcohol; 2-(hydroxymethyl)-1,4-benzenediol; 2-(hydroxymethyl)benzene-1,4-diol; 3,6-dihydroxybenzyl alcohol; gentisin alcohol; salirepol

KEGG C10792; MetaCyc CPD-16721; ChEBI 5325

Formed in:
- O2 + 3-Hydroxybenzyl alcohol + Reduced flavin <=> H2O + H+ + Gentisyl alcohol + Flavin (rxn47580)
- O2 + 3-Hydroxybenzyl alcohol + reduced [NADPH--hemoprotein reductase] <=> H2O + H+ + Gentisyl alcohol + oxidized [NADPH--hemoprotein reductase] (rxn55216)
Consumed in:
- NADP + Gentisyl alcohol <=> NADPH + H+ + Gentisate aldehyde (rxn43819)
- O2 + Gentisyl alcohol => H2O + 5,6-epoxygentisylquinone (rxn48052)